Cabp4: innate immunity interactions
Curated in InnateDB. Organism: Mus musculus.

- Phosphorylation of Cabp4 by PRKCZ (phosphorylation reaction; PRKCZ as enzyme, Cabp4 as enzyme target). protein kinase assay, PMID 18003854